Kinetic measurements of one enzymatic reaction
Arabidopsis thaliana: coniferyl-alcohol glucosyltransferase (EC 2.4.1.111).
  forward direction; recombinant; pH 7, 30 °C; kcat 4.52 s^-1, concentration(UDPglucose) 0.005 M, kcat/Km(Sinapyl alcohol) 3.013e+04 M^-1 s^-1, concentration(Sinapyl alcohol) 0 to 0.0005 M, Km(Sinapyl alcohol) 0.00015 M, concentration(unknown compound) 0.001 mg/ml
  forward direction; rate law Michaelis-Menten; recombinant; pH 7, 20 °C; concentration(UDPglucose) 0.01 M, Km(Sinapyl alcohol) 0.00024 M, Vmax 0.0001515 katal g^-1, concentration(unknown compound) 0.001 mg/ml, concentration(Sinapyl alcohol) 0 to 0.001 M
  forward direction; rate law Michaelis-Menten; recombinant; pH 7, 20 °C; Km(Sinapyl alcohol) 0.00085 M, concentration(unknown compound) 0.001 mg/ml, concentration(Sinapyl alcohol) 0 to 0.001 M, concentration(UDPglucose) 0.01 M, Vmax 5.682e-05 katal g^-1

Reaction: UDPglucose + Sinapyl alcohol <-> UDP + Syringin (SABIO-RK)